Pathway: siroheme biosynthesis
Organism: Acinetobacter baylyi (strain ATCC 33305 / BD413 / ADP1)

Class: Porphyrin-containing compound metabolism

Sub-pathway: precorrin-2 from uroporphyrinogen III
Step 1 of 1: Siroheme synthase, gene cysG (ACIAD2934), UniProt Q6F8G6, EC 2.1.1.107, 1.3.1.76, 4.99.1.4
  uroporphyrinogen III + 2 S-adenosyl-L-methionine = precorrin-2 + 2 S-adenosyl-L-homocysteine + H(+) [RHEA:32459]
  precorrin-2 + NAD(+) = sirohydrochlorin + NADH + 2 H(+) [RHEA:15613]
  siroheme + 2 H(+) = sirohydrochlorin + Fe(2+) [RHEA:24360]
  Evidence for the pathway: by sequence model

Sub-pathway: sirohydrochlorin from precorrin-2
Step 1 of 1: Siroheme synthase, gene cysG (ACIAD2934), UniProt Q6F8G6, EC 2.1.1.107, 1.3.1.76, 4.99.1.4
  uroporphyrinogen III + 2 S-adenosyl-L-methionine = precorrin-2 + 2 S-adenosyl-L-homocysteine + H(+) [RHEA:32459]
  precorrin-2 + NAD(+) = sirohydrochlorin + NADH + 2 H(+) [RHEA:15613]
  siroheme + 2 H(+) = sirohydrochlorin + Fe(2+) [RHEA:24360]
  Function: Multifunctional enzyme that catalyzes the SAM-dependent methylations of uroporphyrinogen III at position C-2 and C-7 to form precorrin-2 via precorrin-1. Then it catalyzes the NAD-dependent ring dehydrogenation of precorrin-2 to yield sirohydrochlorin. Finally, it catalyzes the ferrochelation of sirohydrochlorin to yield siroheme.
  Evidence for the pathway: by sequence model

Sub-pathway: siroheme from sirohydrochlorin
Step 1 of 1: Siroheme synthase, gene cysG (ACIAD2934), UniProt Q6F8G6, EC 2.1.1.107, 1.3.1.76, 4.99.1.4
  uroporphyrinogen III + 2 S-adenosyl-L-methionine = precorrin-2 + 2 S-adenosyl-L-homocysteine + H(+) [RHEA:32459]
  precorrin-2 + NAD(+) = sirohydrochlorin + NADH + 2 H(+) [RHEA:15613]
  siroheme + 2 H(+) = sirohydrochlorin + Fe(2+) [RHEA:24360]
  Function: Multifunctional enzyme that catalyzes the SAM-dependent methylations of uroporphyrinogen III at position C-2 and C-7 to form precorrin-2 via precorrin-1. Then it catalyzes the NAD-dependent ring dehydrogenation of precorrin-2 to yield sirohydrochlorin. Finally, it catalyzes the ferrochelation of sirohydrochlorin to yield siroheme.
  Evidence for the pathway: by sequence model
